4-amino-4-deoxy-beta-L-arabinose-lipid A biosynthesis in Shigella flexneri

Class: Lipopolysaccharide metabolism

Member: Undecaprenyl phosphate-alpha-4-amino-4-deoxy-L-arabinose arabinosyl transferase, gene arnT (SF2336), UniProt Q83KB6, EC 2.4.2.43
  4-amino-4-deoxy-alpha-L-arabinopyranosyl di-trans,octa-cis-undecaprenyl phosphate + lipid IVA = lipid IIA + di-trans,octa-cis-undecaprenyl phosphate.
  Location: Cell inner membrane; Multi-pass membrane protein
  Evidence for the pathway: by sequence model
